prothioconazole
Mus musculus, Comparative Toxicogenomics Database, MeSH C550005

Prothioconazole results in increased expression of mRNA:
- ABCC11, Abcc2, Abcc3, Cftr, Cyp27a1, Cyp7a1, Cyp8b1, Klf4, Mep1b, Muc1, Muc17, Pla2g2a, Slc10a1, Slc26a6 (PMID 36007749)
- Cyp51 (PMID 29337257)

Prothioconazole results in decreased expression of mRNA:
- Cldn1, Fabp6, Fgf15, Nr1h4, Slc51a, Slc51b (PMID 36007749)

Effects on cell and tissue processes:
- prothioconazole results in decreased cardiac muscle cell differentiation, in Embryonic Stem Cells, Cells, Cultured (PMID 29337257)
- prothioconazole affects host-mediated regulation of intestinal microbiota composition, in Colon (PMID 36007749)
- prothioconazole results in increased positive regulation of bile acid secretion, in Serum (PMID 36007749)
- prothioconazole results in increased regulation of bile acid metabolic process, in Liver (PMID 36007749)
- [prothioconazole results in increased regulation of bile acid metabolic process] which results in increased abundance of Bile Acids and Salts, in Liver (PMID 36007749)
